Role of ERRA in regulating cellular oxidative capacity
Estrogen-Related Receptor α Directs Peroxisome Proliferator-Activated Receptor α Signaling in the Transcriptional Control of Energy Metabolism in Cardiac and Skeletal Muscle. Janice M. Huss, et al. Mol Cell Biol. 2004 Oct;24(20):9079-9091. PMC517878, F7

Role of ERRα in regulating cellular oxidative capacity. PGC-1α coactivates and regulates the expression of a number of transcription factors, including ERRα, PPARα, and NRFs, involved in mediating PGC-1α effects on cellular metabolism. PGC-1α regulation of ERRα and NRF-2 expression involves both cross- and auto-regulatory mechanisms (, ). Data presented in the current study demonstrated that ERRα likely directs PGC-1α upregulation of PPARα. In response to PGC-1α, activation of the NRF cascade regulates genes involved in mitochondrial respiration and biogenesis, whereas activation of the PPARα pathway regulates fatty acid uptake and mitochondrial oxidation enzymes. ERRα may also directly regulate metabolic target genes in both pathways. FAO, fatty acid oxidation; ACO, acyl coenzyme A oxidase; mtTFA, mitochondrial transcription factor A; oxid. phos., oxidative phosphorylation.

Text mining of the figure suggests these Homo sapiens genes: PPARA, ACADM, KLK15, NRF1, PPARGC1A, ESRRA
